tris(2,3-dibromopropyl)isocyanurate
Homo sapiens, Comparative Toxicogenomics Database, MeSH C541743

Tris(2,3-dibromopropyl)isocyanurate results in increased expression of protein:
- MTOR, PPARG (PMID 36972168)
- BAX (PMID 26558450)

Tris(2,3-dibromopropyl)isocyanurate results in increased expression of mRNA:
- CAT, SOD1 (PMID 36972168)

Tris(2,3-dibromopropyl)isocyanurate results in decreased expression of protein:
- BCL2 (PMID 26558450)

Interactions in context:
- 2-chloro-5-nitrobenzanilide inhibits the reaction [tris(2,3-dibromopropyl)isocyanurate results in increased expression of MKI67 protein] (PMID 36972168)
- [tris(2,3-dibromopropyl)isocyanurate co-treated with 2-chloro-5-nitrobenzanilide] results in increased expression of MKI67 protein (PMID 36972168)
- Rosiglitazone inhibits the reaction [tris(2,3-dibromopropyl)isocyanurate results in increased expression of MTOR protein] (PMID 36972168)
- Rosiglitazone promotes the reaction [tris(2,3-dibromopropyl)isocyanurate results in increased expression of PPARG protein] (PMID 36972168)
- [tris(2,3-dibromopropyl)isocyanurate co-treated with 2-chloro-5-nitrobenzanilide] results in increased expression of PPARG protein (PMID 36972168)
- [tris(2,3-dibromopropyl)isocyanurate co-treated with 2-chloro-5-nitrobenzanilide] results in increased expression of SQSTM1 protein (PMID 36972168)

Effects on cell and tissue processes:
- tris(2,3-dibromopropyl)isocyanurate inhibits the reaction [Estradiol results in increased cell population proliferation], in MCF-7 Cells (PMID 29356860)
- tris(2,3-dibromopropyl)isocyanurate results in decreased cell population proliferation, in Neurons, Cell Line, Tumor (PMID 26558450)
- tris(2,3-dibromopropyl)isocyanurate results in decreased cellular response to DNA damage stimulus, in Neurons, Cell Line, Tumor (PMID 26558450)
- tris(2,3-dibromopropyl)isocyanurate results in increased detection of oxidative stress, in A549 Cells (PMID 36972168)
- [tris(2,3-dibromopropyl)isocyanurate results in increased detection of oxidative stress] which results in increased abundance of Reactive Oxygen Species, in A549 Cells, Intracellular Space (PMID 36972168)
- tris(2,3-dibromopropyl)isocyanurate results in decreased glutathione biosynthetic process, in Neurons, Cell Line, Tumor (PMID 26558450)
- tris(2,3-dibromopropyl)isocyanurate results in increased lipid catabolic process, in Neurons, Cell Line, Tumor (PMID 26558450)
- tris(2,3-dibromopropyl)isocyanurate inhibits the reaction [Estradiol results in increased positive regulation of cell population proliferation], in MCF-7 Cells (PMID 26979758)
- tris(2,3-dibromopropyl)isocyanurate inhibits the reaction [Estradiol results in increased positive regulation of intracellular estrogen receptor signaling pathway], in MCF-7 Cells (PMID 26979758)
- tris(2,3-dibromopropyl)isocyanurate results in decreased superoxide dismutase activity, in Neurons, Cell Line, Tumor (PMID 26558450)
